MIR3960 (Homo sapiens): relations recorded in Comparative Toxicogenomics Database

MIR3960 is affected by 17beta-estradiol [PMID 31614463]; Licochalcone B [PMID 33647349]; sodium arsenite [PMID 28972549, 29207610].